Pathway figure: Caffeine metabolism and degradation pathways
Paper: Application of Microbial Fermentation in Caffeine Degradation and Flavor Modulation of Coffee Beans. Lu-Xia Ran, et al. Foods. 2025 Aug;14(15). PMC12346622, F1

Caption: Caffeine metabolism and degradation pathways. (a) Caffeine metabolites. (b) Proposed caffeine N-demethylation pathway in Pseudomonas putida CBB5 [47]. (c) Proposed caffeine C-8 oxidation pathway in Pseudomonas sp. CBB1 [48]. NdmA = N1-demethylase specific for N1-methyl group of caffeine; NdmD = reductase; NdmB = N3-demethylase specific for N3-methyl group of theobromine; NdmCDE = protein complex containing N7-demethylase specific for N7-demethylation of 7-methylxanthine; Cdh = trimeric caffeine dehydrogenase; TmuM = trimethyluric acid monooxygenase; TumH = putative TM-HIU hydrolase; TmuD = putative TM-OHCU decarboxylase. This figure is adapted from the references [49]
